XYLT2 (Homo sapiens): relations recorded in Recon X
The pairs below are inferred automatically from reactions and complexes. Any citations are for those, not for the pair itself.

XYLT2 controls consumption of UDP-alpha-D-xylose(2-) [PMID 8496172, 11087729, 11099377, 12512856, 15294915, 15461586 and 1 more].
XYLT2 controls production of UDP(3-) [PMID 8496172, 11087729, 11099377, 12512856, 15294915, 15461586 and 1 more].